Ortholog: Ras-related protein Rab-4B
KEGG ortholog K07880
Symbol: RAB4B

## Functional classification
- KEGG Orthology (KO) > Brite Hierarchies > Protein families: genetic information processing > Membrane trafficking
- KEGG Orthology (KO) > Brite Hierarchies > Protein families: signaling and cellular processes > Exosome
- KEGG Orthology (KO) > Brite Hierarchies > Protein families: signaling and cellular processes > GTP-binding proteins
- Membrane trafficking > Protein recycling > Rab GTPases and associated proteins > Rab GTPases
- Exosome > Exosomal proteins > Exosomal proteins of colorectal cancer cells
- GTP-binding proteins > Small (monomeric) G-proteins > Rab Family > Rab2/4/14 [OT]

## Genes in model organisms
- Homo sapiens (human): RAB4B
- Mus musculus (house mouse): Rab4b
- Drosophila melanogaster (fruit fly): Rab4
- Rattus norvegicus (rat): Rab4b
- Danio rerio (zebrafish): rab4b
- Schizosaccharomyces pombe (fission yeast): ypt4

## References
- Perrin L et al. Rab4b controls an early endosome sorting event by interacting with the gamma-subunit of the clathrin adaptor complex 1. J Cell Sci 126:4950-62 (2013) doi:10.1242/jcs.130575
